SYT14 (Homo sapiens): relations recorded in Comparative Toxicogenomics Database
Pathway Commons computed the links between genes from records about chemicals. Many just mean that two genes share a chemical or a treatment in the cited papers.

SYT14 has its expression controlled by NOG [PMID 27188386]; TGFB1 [PMID 30165855].
SYT14 is affected by (-)-epigallocatechin 3-gallate [PMID 22079256]; 17beta-estradiol [PMID 30165855]; 5-aza-2'-deoxycytidine [PMID 21095227]; CGP 52608 [PMID 28238834]; N(alpha)-methyl-L-tryptophan [PMID 31054353]; aflatoxin B1 [PMID 27153756, 30157460]; benzo[a]pyrene [PMID 27901495]; bisphenol A [PMID 29275510, 31601247, 35598803]; chromium(6+) [PMID 30690063]; dorsomorphin [PMID 27188386]; gold molecular entity [PMID 34973136]; perfluorooctanoic acid [PMID 36251517]; potassium chromate [PMID 22079256, 22714537]; silicon dioxide [PMID 25895662]; titanium dioxide [PMID 34973136]; trichostatin A [PMID 24935251]; valproic acid [PMID 23179753, 24383497, 25979313, 26272509, 27188386, 28001369 and 1 more]; vorinostat [PMID 27188386].
SYT14 is in a complex with RORA.